Fur regulon
Moorella thermoacetica ATCC 39073, RegPrecise 3

Biological process: Iron homeostasis
Effector: Iron ion, (Fe2+)
Regulator family: FUR
Regulator locus tag: Moth_1147
Regulog: Fur - Thermoanaerobacterales
Regulator type: Transcription factor
Regulation mode: repressor
Size: 4 genes in 2 operons
Method: comparative genomics reconstruction; positions are relative to the first gene's start codon

Regulated operons:
Operon feoA-feoB
  Sites: ATTGACATTGATTATCATT at -277 (score 5.5); ATTGATAATGTTTATCAAT at -233 (score 6.1)
  feoA (Moth_1183): Ferrous iron transport protein A
  feoB (Moth_1182): Ferrous iron transport protein B
Operon feoA3-feoA2
  Site: AATGAGAATGAATGTCATT at -79 (score 5.8)
  feoA3 (Moth_1435): Ferrous iron transport protein A
  feoA2 (Moth_1434): Ferrous iron transport protein A
